MARK2 (MAP/microtubule affinity-regulating kinase 2)
Signalling relations curated in SPIKE. Organism: Homo sapiens.

- Upstream: DAPK1 activates (+) MARK2 by physical interaction. activation is phosphorylation independent [Wu 2011, PMID 21311567]
- Downstream: MARK2 activates (+) polarized neurite growth by indirect. through phosphorylation of MAPT (tau), which leads to its dissociation from MTs, making them labile and increasing MT dynamics to enable neurite outgrowth and polarization [Biernat 2002, PMID 12429843]
- Downstream: MARK2 inhibits (-) MAPT by phosphorylation [Drewes 1997, PMID 9108484]
- Downstream: MARK2 activates (+) DVL3 by phosphorylation [Sun 2001, PMID 11433294] [Witte 2010, PMID 20215527]
- Interacts with: YWHAQ (IP) [PMID 17353931]; YWHAE (Y2H) [PMID 17145710]; YWHAG (IP) [PMID 17353931]; YWHAZ (Y2H) [PMID 15161933, 17145710]; YWHAB [PMID 15324659]; DVL1 [PMID 11433294, 15935773]; SFN [PMID 15778465]; MAP3K3 [PMID 14743216]